Pyridoxine 5'-phosphate biosynthesis in Geobacter sulfurreducens (strain ATCC 51573 / DSM 12127 / PCA)

Class: Cofactor biosynthesis

Sub-pathway: pyridoxine 5'-phosphate from D-erythrose 4-phosphate
Step 5 of 5: Pyridoxine 5'-phosphate synthase, gene pdxJ (GSU1804), UniProt Q3V8C9, EC 2.6.99.2
  3-amino-2-oxopropyl phosphate + 1-deoxy-D-xylulose 5-phosphate = pyridoxine 5'-phosphate + phosphate + 2 H2O + H(+) [RHEA:15265]
  Location: Cytoplasm
  Function: Catalyzes the complicated ring closure reaction between the two acyclic compounds 1-deoxy-D-xylulose-5-phosphate (DXP) and 3-amino-2-oxopropyl phosphate (1-amino-acetone-3-phosphate or AAP) to form pyridoxine 5'-phosphate (PNP) and inorganic phosphate.
  Evidence for the pathway: by sequence model
